Evading apoptosis
Signalling relations curated in SPIKE. Organism: Homo sapiens.

Upstream: AKT1 activates (+) Evading apoptosis [Cheng 2011, PMID 21459131] [Hu 2005, PMID 15845651] [Kawabe 2012, PMID 21840619]